Pathway figure: Two level 4 pathways that were recently realized in vitro
Paper: Back to the future: Why we need enzymology to build a synthetic metabolism of the future. Tobias J Erb. Beilstein J Org Chem. 2019;15:551-557. PMC6404388, F2
Text mining of the figure suggests these Homo sapiens genes: MFAP1, WDTC1, HMOX2, RPRD1B

Caption: Two level 4 pathways that were recently realized in vitro. (a) The CETCH cycle for CO2 fixation [] and (b) the formolase pathway for formate assimilation []. Important enzymes that were engineered to establish these cycles and are mentioned in the text are highlighted in purple.
